# ITGA6-ITGB4-CD151 complex

Organism: Homo sapiens

## Subunits
CD151 antigen (CD151, UniProt P48509). Essential for the proper assembly of the glomerular and tubular basement membranes in kidney.
Integrin alpha-6 (ITGA6, UniProt P23229). Integrin alpha-6/beta-1 is a receptor for laminin on platelets. Integrin alpha-6/beta-4 is a receptor for laminin in epithelial cells and it plays a critical structural role in the hemidesmosome.
Integrin beta-4 (ITGB4, UniProt P16144). Integrin alpha-6/beta-4 is a receptor for laminin. Plays a critical structural role in the hemidesmosome of epithelial cells. Is required for the regulation of keratinocyte polarity and motility.